Type: protein
Organism: Homo sapiens

Targets:
- [this protein] up-regulates TP53 by binding. PMID 16803988
- [this protein] represses the expression of MDM2 by transcriptional regulation (indirect). PMID 18292944

Regulator: CDKN2AIP
Identifier: Q9NXV6
Protein name: CDKN2A-interacting protein